Possible Homo sapiens genes, matched automatically to the figure's text: LINC01133, YAP1, LATS2, MIR22HG, AJUBA, KLF4, MIR622

Caption: Network of non-coding RNA (ncRNA)-mediated regulation of YAP1 mRNA stability. YAP1 mRNA stability is predominantly controlled through ncRNA-driven competitive endogenous RNA (ceRNA) interactions or direct targeting, coordinated with Hippo pathway signaling to influence cellular phenotypes and tumorigenesis. Among oncogenic ncRNAs, circANKRD42 enhances AJUBA expression by sequestering miR-324-5p, thereby preventing YAP1–LATS interaction, reducing YAP1 phosphorylation, and promoting YAP1 translation; circANKRD42 additionally enhances YAP1 translation through miR-136-5p sequestration. Linc01133 promotes YAP1 nuclear translocation via miR-145-5p sponging. Among tumor-suppressive ncRNAs, MIR22HG stabilizes LATS2 mRNA and protein levels by binding miR-629-5p; LATS2 subsequently phosphorylates YAP1, inducing its degradation and functional inactivation and limiting YAP1–TEAD complex formation. circ-LECRC attenuates miR-135b-5p–mediated repression of the transcription factor KLF4, thereby cooperatively reducing YAP1 transcriptional activity. miR-622 directly targets YAP1 mRNA and decreases YAP1 protein abundance. Created by Figdraw
Paper: YAP1 in control: how RNA networks and protein modifications shape its function and therapeutic targetability. Jin Li, et al. Mol Cancer. 2026;25(NA). PMC13169595, F1
Pathway figure: Network of non-coding RNA (ncRNA)-mediated regulation of YAP1 mRNA stability
